salicin
Homo sapiens, Comparative Toxicogenomics Database, MeSH C005696

Salicin results in increased activity of protein:
- TAS2R16 (PMID 21629661)

Interactions in context:
- ALB protein binds to and affects the transport of salicin (PMID 8831264)
- 4-((diethylamino)sulfonyl)benzoic acid inhibits the reaction [salicin results in increased activity of TAS2R16 protein] (PMID 21629661)
- Probenecid inhibits the reaction [salicin results in increased activity of TAS2R16 protein] (PMID 21629661)

Effects on cell and tissue processes:
- 4-((diethylamino)sulfonyl)benzoic acid inhibits the reaction [[salicin results in increased activity of TAS2R16 protein] which results in increased positive regulation of cytosolic calcium ion concentration], in HEK293 Cells (PMID 21629661)
- Probenecid inhibits the reaction [[salicin results in increased activity of TAS2R16 protein] which results in increased positive regulation of cytosolic calcium ion concentration], in HEK293 Cells (PMID 21629661)
- [salicin results in increased activity of TAS2R16 protein] which results in increased positive regulation of cytosolic calcium ion concentration, in HEK293 Cells (PMID 21629661)
- Probenecid inhibits the reaction [salicin results in increased sensory perception of bitter taste], in Taste Buds (PMID 21629661)
- salicin results in increased sensory perception of bitter taste, in Taste Buds (PMID 21629661)
